Pathway figure: Sneaking into the viral safe-houses: Implications of host components in regulating integrity and dynamics of rotaviral replication factories
Paper: Sneaking into the viral safe-houses: Implications of host components in regulating integrity and dynamics of rotaviral replication factories. Pritam Chandra, et al. Front Cell Infect Microbiol. 2022;12:977799. PMC9515456, F4
Candidate Homo sapiens genes, from OCR of the figure and alias matching: ATF6, XBP1, DCP1B, DCP1A, PARN, EDC4, AGO2, G3BP1, PPM1A, EIF2A

Caption: Sequestration of different host components into viroplasmic condensates. RV dismantles P bodies and SGs during infection. Many of the SG (ADAR1, eIF2α, Caprin1, PKR, Staufen1, CPEB, 4EBP) and P body (DDX6, Lsm1, Caf1, PARN, XRN1, DCP1a, DCP1b) components relocate to viroplasms at least transiently or partially and interact with viroplasmic proteins. Additionally, many hnRNPs and ARE-BPs are re-located from the nucleus to the cytosol, get sequestered within viroplasms, and interact with NSP2 and NSP5 within RV infected cells. Many relocated RBPs are also absorbed by the viral transcripts. Accumulation of misfolded proteins in the ER leads to uncoupling of GRP78 from UPR sensors, resulting in activation of the three branches of UPR-the ATF6 pathway, the PERK-dependent pathway, and the IRE1-based signalling. During early hours of infection, RV activates the ATF6 and IRE1 branches of the UPR. Following dissociation from GRP78, the transcriptionally inactive fragment of ATF6 (ATF6p90) is translocated to the Golgi apparatus where it is cleaved into the transcriptionally active fragment (ATF6p50) which is further transported to the nucleus to trans-activate UPR elements (CHOP, GADD34, GRP78 and GRP94). Despite initial activation of the ATF6 branch of UPR, RV inhibits transcription of UPR elements by sequestering the ATF6p50 fragment into viroplasms. Moreover, activation of the IRE1 pathway includes dimerized and autophosphorylated IRE1 (p-IRE1) to trigger splicing of xbp1 mRNA (xbp1u) to generate a spliced variant (xbp1s). However, further translation of the xbp1s is prevented as a result of the host translational inhibition mediated by RV-NSP3. Release of PERK from GRP78 leads to homo-dimerization and phosphorylation of PERK; however, RV sequesters p-PERK in the viroplasms inhibiting further activation. Additionally, RV blocks the potential antiviral effects of UPR by inhibiting the translation of ER stress responsive genes and by re-locating many UPR effector proteins (CHOP, GADD34, GRP78, GRP94) near/within viroplasms at the late hours of infection.
